Pathway figure: Biosynthesis pathway of sialic acid leading to low sialylation in GNE myopathy
Paper: Decoding GNE Myopathy: From Molecular Basis to Therapeutic Advances. Wakako Yoshioka, et al. Ann Indian Acad Neurol. 2025;28(5). PMC12611012, F1

Caption: Biosynthesis pathway of sialic acid leading to low sialylation in GNE myopathy. The GNE gene encodes the bifunctional UDPGlcNAc 2epimerase/Nacetylmannosamine kinase enzyme (GNE/MNK), which drives the first two committed and ratelimiting steps of Neu5Ac biosynthesis in the cytoplasm: converting UDPGlcNAc to ManNAc and then phosphorylating it to ManNAc6P. Pathogenic GNE variants impair these activities, resulting in hyposialylation. Oral supplementation with Neu5Ac, ManNAc, or 6′sialyllactose restores sialylation and reduces muscle weakness, with these compounds classified into two groups based on their targeted sialic acid biosynthesis pathways: the salvage pathway (NeuAc, and sialyllactose) and the de novo pathway (ManNAc). NeuAc: N-acetylneuraminic acid, ManNAc: N-acetylmannosamine, UDP-GlcNAc: Uridine 5′-diphospho-N acetylglucosamine, CMP-NeuAc: Cytidine monophosphate-N-acetylneuraminic acid
